A pathway in Mycobacterium tuberculosis.

Steps of the pathway (the order is not curated; it follows the arrows of the diagram):
1. Phosphoribosyl-ATP <=> 5-Phosphoribosyl diphosphate (catalysed by hisG; rn:R01071)
2. Phosphoribosyl-ATP => Phosphoribosyl-AMP (catalysed by hisE; rn:R04035)
3. 5-Phosphoribosyl diphosphate <-> [Pentose phosphate pathway] (maplink;25;24; compound; 47)
4. Phosphoribosyl-AMP => Phosphoribosyl-formimino-AICAR-phosphate (catalysed by hisI; rn:R04037)
5. Phosphoribosyl-formimino-AICAR-phosphate => Phosphoribulosyl-formimino-AICAR-phosphate (catalysed by hisA; rn:R04640)
6. Phosphoribulosyl-formimino-AICAR-phosphate => D-erythro-Imidazole-glycerol phosphate (catalysed by hisF, hisH; rn:R04558)
7. D-erythro-Imidazole-glycerol phosphate => Imidazole-acetol phosphate (catalysed by hisB; rn:R03457)
8. L-histidinol-P => L-histidinol (catalysed by histidinol- phosphatase; rn:R03013)
9. L-histidinol-P => Imidazole-acetol phosphate (catalysed by (hisC1, hisC2, CobC); rn:R03243)
10. L-histidinol => L-histidinal (catalysed by hisD; rn:R03012)
11. L-histidinal => L-Histidine (catalysed by hisD; rn:R01163)
12. L-Histidine -> Imidazole-4-acetaldehyde (dashed line; Unclear how conversion could take place.)
13. L-Histidine => Hercynine (catalysed by L-histidine N alpha- methyltransferase)
14. L-Histidine -> N-Methylhistamine (dashed line; Unclear how conversion could take place.)
15. Imidazole-4-acetaldehyde => Imidazole-4-acetate (catalysed by aldehyde dehydrogenase (NAD+); rn:R04065)
16. Hercynine => gamma-L-Glutamyl- S-(hercyn-2-yl)- L-cysteine S-oxide (catalysed by gamma-glutamyl hercynylcysteine S-oxide synthase)
17. gamma-L-Glutamyl- S-(hercyn-2-yl)- L-cysteine S-oxide => S-(Hercyn-2-yl)- L-cysteine S-oxide (catalysed by gamma-glutamyl hercynylcysteine S-oxide hydrolase)
18. S-(Hercyn-2-yl)- L-cysteine S-oxide => Ergothioneine (catalysed by hercynylcysteine S-oxide lyase)
19. Ergothioneine => Thiourocanic acid
20. N-Methylhistamine => Methylimidazole acetaldehyde (catalysed by aofH; rn:R04674)

Gene products (6): hisF, hisC1, hisC2, hisB, hisH, cobC

Small molecules: L-histidinol, Methylimidazole acetaldehyde, Imidazole-4-acetaldehyde, Ergothioneine, Hercynine, L-histidinal, Phosphoribosyl-AMP, S-(Hercyn-2-yl)- L-cysteine S-oxide, gamma-L-Glutamyl- S-(hercyn-2-yl)- L-cysteine S-oxide, L-Histidine, Phosphoribosyl-formimino-AICAR-phosphate, N-Methylhistamine, Phosphoribulosyl-formimino-AICAR-phosphate, Imidazole-acetol phosphate, D-erythro-Imidazole-glycerol phosphate, L-histidinol-P, 5-Phosphoribosyl diphosphate, Phosphoribosyl-ATP, Imidazole-4-acetate, Thiourocanic acid

Pathway name: Histidine metabolism
Organism: Mycobacterium tuberculosis. WikiPathways WP1581.
Classified as: histidine metabolic pathway; tuberculosis pathway

Source: KEGG Pathways.

Mycobacterium tuberculosis is an obligate pathogenic bacterial species in the family Mycobacteriaceae and the causative agent of tuberculosis. First discovered in 1882 by Robert Koch, M. tuberculosis has an unusual, waxy coating on its cell surface primarily due to the presence of mycolic acid. This coating makes the cells impervious to Gram staining, and as a result, M. tuberculosis can appear either Gram-negative or Gram-positive.
Several of the proteins needed for hystidine metabolism are not present in Mycobacterium tuberculosis, resulting in incomplete knowledge on the formation of for example imidazole-4-acetaldehyde and N-methylhistamine.

Linked pathways: Pentose phosphate pathway
Notes on components:
- aldehyde dehydrogenase (NAD+): Original kegg element: gene;19;mtu:Rv0147 mtu:Rv0458 mtu:Rv0768 mtu:Rv2858c
- hisF: Original kegg element: gene;36;mtu:Rv1605
- hisC1: Original kegg element: gene;29;mtu:Rv1600 mtu:Rv3772
- hisA: Original kegg element: gene;32;mtu:Rv1603
- hisC2: Original kegg element: gene;29;mtu:Rv1600 mtu:Rv3772
- hisE: Original kegg element: gene;34;mtu:Rv2122c
- hisB: Original kegg element: gene;30;mtu:Rv1601
- hisD: Original kegg element: gene;27;mtu:Rv1599
- aofH: Original kegg element: gene;20;mtu:Rv3170
- hisH: Original kegg element: gene;91;mtu:Rv1602
- hisG: Original kegg element: gene;25;mtu:Rv2121c
- hisI: Original kegg element: gene;33;mtu:Rv1606